RHEA:18545: 2-dehydro-3-deoxy-L-pentonate aldolase

Enzyme classification: EC 4.1.2.18, 2-dehydro-3-deoxy-L-pentonate aldolase
Equation: 2-dehydro-3-deoxy-L-arabinonate = glycolaldehyde + pyruvate
Left side:
- 2-dehydro-3-deoxy-L-arabinonate: CHEBI:35173; formula C5H7O5, charge -1; SMILES O=C([O-])C(=O)C[C@@H](O)CO
Right side:
- glycolaldehyde: CHEBI:17071; formula C2H4O2, charge 0; SMILES O=CCO
- pyruvate: CHEBI:15361; formula C3H3O3, charge -1; SMILES CC(=O)C(=O)[O-]
Reaction SMILES (left to right): O=C([O-])C(=O)C[C@@H](O)CO>>[H]C(=O)CO.CC(=O)C(=O)[O-]
Status: approved, chemically balanced.
Gene Ontology function: GO:0047438 2-dehydro-3-deoxy-L-pentonate aldolase activity
Cross-references: MetaCyc 4.1.2.18-RXN; KEGG R01784

Literature: PMID:31914410, PMID:5808295
